A pathway in Homo sapiens.

Steps of the pathway:
- LDL- binds CD14
- LDL- binds TLR4
- CD14 stimulates TLR4
- TLR4 stimulates (AKT, PI3K)
- (AKT, PI3K) stimulates (MAPK14, MAPK13, MAPK12, MAPK11)
- (MAPK14, MAPK13, MAPK12, MAPK11) modifies (MAPK14 {P}, MAPK12 {P}, MAPK13 {P}, MAPK11 {P})
- (MAPK14 {P}, MAPK12 {P}, MAPK13 {P}, MAPK11 {P}) stimulates (CREB1, CREB2 (ATF4), CREB3, CREB5, CREB3L1, CREB3L2, CREB3L3, CREB3L4)
- (MAPK14 {P}, MAPK12 {P}, MAPK13 {P}, MAPK11 {P}) stimulates AP-1
- (CREB1, CREB2 (ATF4), CREB3, CREB5, CREB3L1, CREB3L2, CREB3L3, CREB3L4) -> (IL10, CCL2, IL6, IL1B) (transcription/translation)
- AP-1 -> (IL6, IL1B, IL10, CCL2) (transcription/translation)
- MAPK13 {P} stimulates NFKB1:RELA:NFKB2:RELB:REL complex
- NFKB1:RELA:NFKB2:RELB:REL complex -> (IL10, IL6, CCL2, IL1B) (transcription/translation)
- nucleus leads to Cytokine release

Gene products (23): MAPK14, MAPK12, MAPK13, MAPK11, NFKB1, CD14, CREB1, IL10, TLR4, CCL2, IL6, IL1B, ATF4, CREB3, CREB5, CREB3L1, CREB3L2, CREB3L3, CREB3L4, RELA, NFKB2, RELB, REL

Small molecules: LDL- (CHEBI:192800)

This is the pathway: LDL- influence on CD14 and TLR4
Homo sapiens pathway, WikiPathways WP5272
Classified as: monocyte; phosphatidylinositol 3-kinase-Akt signaling pathway; Interleukin-10 signaling pathway; Interleukin mediated signaling pathway; phosphatidylinositol 3-kinase signaling pathway; signaling pathway; cytokine mediated signaling pathway; interleukin-1 family mediated signaling pathway

Electronegative LDL (LDL(-)) is a plasma LDL subfraction inducing induces cytokine release in monocytes by activating TLR4. The subsequent phosphorylation of p38 MAPK phosphorylation (which is higher compared to native LDL) through TLR4 and PI3k/Akt pathways activates NF-kB, AP-1 and CREB. These last three have a direct effect on four cytokines (IL1B, IL6, IL10 and MCP1), with bold black letters for the highest level of cytokine induction, gray letters for the lowest level and regular letter for the intermediate induction.

Diagram labels: Extracellular matrix; Cytoplasm; Monocyte; NF-κB; CREBi measured in study [PMID:27235719]; Nucleus
Notes on components:
- MAPK14 {P}: P38 MAPK (14)
- MAPK12 {P}: P38 MAPK (12)
- MAPK13 {P}: P38 MAPK (13)
- MAPK11 {P}: P38 MAPK (11)
- LDL-: High content in Cer, Sph, NEFA
- AKT: aka Protein kinase B (PKB); Unknown if AKT1, AKT2, or AKT3 are meant in publication
- PI3K: Phosphoinositide 3-kinases (PI3Ks), also called phosphatidylinositol 3-kinases, is a family of genes / enzymes. The paper does not mention which specifically is involved
- AP-1: The structure of AP-1 is a heterodimer composed of proteins belonging to the c-Fos, c-Jun, ATF and JDP families; not specified in paper which one is meant.
- CCL2: AKA MCP1 (alias)
- CCL2: AKA MCP1(alias)
- MAPK14: P38 MAPK (14)
- MAPK13: P38 MAPK (13)
- MAPK12: P38 MAPK (12)
- MAPK11: P38 MAPK (11)
References:
- Montserrat Estruch et al. (2016) Inflammatory intracellular pathways activated by electronegative LDL in monocytes Biochim Biophys Acta .. PMID 27235719